Taurocholic Acid
Bos taurus, Comparative Toxicogenomics Database, MeSH D013656

Interactions in context:
- Taurocholic Acid inhibits the reaction [GUSB protein results in increased hydrolysis of Glucuronides] (PMID 14701853)
